# tRNA (guanine37-N1)-methyltransferase
KEGG ortholog K00554
Symbol: trmD
EC: 2.1.1.228

Reactions catalysed
S-Adenosyl-L-methionine + tRNA guanine <=> S-Adenosyl-L-homocysteine + tRNA containing N1-methylguanine (R00597)

Functional classification
KEGG Orthology (KO) > Brite Hierarchies > Protein families: genetic information processing > Transfer RNA biogenesis
Enzymes > 2. Transferases > 2.1  Transferring one-carbon groups > 2.1.1  Methyltransferases > 2.1.1.228  tRNA (guanine37-N1)-methyltransferase
Transfer RNA biogenesis > Prokaryotic type > tRNA modification factors > Methyltransferases

Genes in model organisms
Escherichia coli K-12 MG1655: trmD
Bacillus subtilis subsp. subtilis 168: trmD
Mycobacterium tuberculosis H37Rv: trmD
Pseudomonas aeruginosa PAO1: trmD
Synechocystis sp. PCC 6803: trmD

Cross-references
R00597
COG: COG0336
GO: 0009019
